MNXR107578: NADH:trimethylamine-N-oxide oxidoreductase

Reaction: trimethylamine + NAD(+) + H2O = NADH + 2 H(+) + trimethylamine N-oxide
Mass and charge balanced.
Compounds:
- trimethylamine (MNXM1094294; chebi:58389), C3H10N, charge 1, SMILES C[NH+](C)C
- NAD(+) (MNXM8; chebi:57540), C21H26N7O14P2, charge -1, SMILES NC(=O)C1=CC=C[N+]([C@@H]2O[C@H](COP(=O)([O-])OP(=O)([O-])OC[C@H]3O[C@@H](N4C=NC5=C4N=CN=C5N)[C@H](O)[C@@H]3O)[C@@H](O)[C@H]2O)=C1
- H2O (WATER; mnx:WATER), H2O, charge 0, SMILES [H]O[H]
- NADH (MNXM10; chebi:57945), C21H27N7O14P2, charge -2, SMILES NC(=O)C1=CN([C@@H]2O[C@H](COP(=O)([O-])OP(=O)([O-])OC[C@H]3O[C@@H](N4C=NC5=C4N=CN=C5N)[C@H](O)[C@@H]3O)[C@@H](O)[C@H]2O)C=CC1
- H(+) (MNXM1; mnx:PROTON), H, charge 1, SMILES [H+]
- trimethylamine N-oxide (MNXM736072; chebi:15724), C3H9NO, charge 0, SMILES C[N+](C)(C)[O-]
EC numbers: 1.6.6.9 (Deleted entry); 1.7.2.3 (trimethylamine-N-oxide reductase)

The same reaction in each source database:
- Rhea 22024: trimethylamine + NAD(+) + H2O = trimethylamine N-oxide + NADH + 2 H(+)
- ModelSEED rxn01861 (NADH:trimethylamine-N-oxide oxidoreductase; R02559; TMAO reductase; TOR; trimethylamine N-oxide reductase; trimethylamine oxide reductase; trimethylamine-N-oxide reductase): H2O + NAD + (CH3)3N = NADH + 2 H+ + (CH3)3NO
- ModelSEED rxn27333 (NADH:trimethylamine-N-oxide oxidoreductase; TMAO reductase; TMAOREDUCT-RXN.p; TOR; trimethylamine N-oxide reductase; trimethylamine oxide reductase; trimethylamine-N-oxide reductase): NADH + 2 H+ + (CH3)3NO = H2O + NAD + (CH3)3N
- VMH NTMAOR: Water + Nicotinamide adenine dinucleotide + trimethylamine => 2 h + Nicotinamide adenine dinucleotide - reduced + Trimethylamine N-oxide
- VMH NTMAORi: 2 h + Nicotinamide adenine dinucleotide - reduced + Trimethylamine N-oxide => Water + Nicotinamide adenine dinucleotide + trimethylamine
